Curated chemical-gene interactions, Comparative Toxicogenomics Database (part 7 of 110)
Organism: Homo sapiens

- [NOG protein co-treated with Phenylmercuric Acetate co-treated with the compound co-treated with 4-(5-benzo(1,3)dioxol-5-yl-4-pyridin-2-yl-1H-imidazol-2-yl)benzamide] results in decreased expression of ARMCX1 mRNA (PMID 27188386)
- [NOG protein co-treated with Phenylmercuric Acetate co-treated with the compound co-treated with 4-(5-benzo(1,3)dioxol-5-yl-4-pyridin-2-yl-1H-imidazol-2-yl)benzamide] results in increased expression of ARMCX3 mRNA (PMID 27188386)
- [NOG protein co-treated with Valproic Acid co-treated with the compound co-treated with 4-(5-benzo(1,3)dioxol-5-yl-4-pyridin-2-yl-1H-imidazol-2-yl)benzamide] results in decreased expression of ARMCX4 mRNA (PMID 27188386)
- [NOG protein co-treated with Vorinostat co-treated with the compound co-treated with 4-(5-benzo(1,3)dioxol-5-yl-4-pyridin-2-yl-1H-imidazol-2-yl)benzamide] results in decreased expression of ARMCX4 mRNA (PMID 27188386)
- [NOG protein co-treated with p-Chloromercuribenzoic Acid co-treated with the compound co-treated with 4-(5-benzo(1,3)dioxol-5-yl-4-pyridin-2-yl-1H-imidazol-2-yl)benzamide] results in increased expression of ARMH1 mRNA (PMID 27188386)
- [NOG protein co-treated with Panobinostat co-treated with the compound co-treated with 4-(5-benzo(1,3)dioxol-5-yl-4-pyridin-2-yl-1H-imidazol-2-yl)benzamide] results in decreased expression of ARMH4 mRNA (PMID 27188386)
- [NOG protein co-treated with p-Chloromercuribenzoic Acid co-treated with the compound co-treated with 4-(5-benzo(1,3)dioxol-5-yl-4-pyridin-2-yl-1H-imidazol-2-yl)benzamide] results in decreased expression of ARMH4 mRNA (PMID 27188386)
- [NOG protein co-treated with Phenylmercuric Acetate co-treated with the compound co-treated with 4-(5-benzo(1,3)dioxol-5-yl-4-pyridin-2-yl-1H-imidazol-2-yl)benzamide] results in decreased expression of ARMH4 mRNA (PMID 27188386)
- [NOG protein co-treated with trichostatin A co-treated with the compound co-treated with 4-(5-benzo(1,3)dioxol-5-yl-4-pyridin-2-yl-1H-imidazol-2-yl)benzamide] results in decreased expression of ARMH4 mRNA (PMID 27188386)
- [NOG protein co-treated with Phenylmercuric Acetate co-treated with the compound co-treated with 4-(5-benzo(1,3)dioxol-5-yl-4-pyridin-2-yl-1H-imidazol-2-yl)benzamide] results in decreased expression of ARNT mRNA (PMID 27188386)
- [NOG protein co-treated with belinostat co-treated with the compound co-treated with 4-(5-benzo(1,3)dioxol-5-yl-4-pyridin-2-yl-1H-imidazol-2-yl)benzamide] results in decreased expression of ARNT2 mRNA (PMID 27188386)
- [NOG protein co-treated with entinostat co-treated with the compound co-treated with 4-(5-benzo(1,3)dioxol-5-yl-4-pyridin-2-yl-1H-imidazol-2-yl)benzamide] results in decreased expression of ARNT2 mRNA (PMID 27188386)
- [NOG protein co-treated with Panobinostat co-treated with the compound co-treated with 4-(5-benzo(1,3)dioxol-5-yl-4-pyridin-2-yl-1H-imidazol-2-yl)benzamide] results in decreased expression of ARNT2 mRNA (PMID 27188386)
- [NOG protein co-treated with trichostatin A co-treated with the compound co-treated with 4-(5-benzo(1,3)dioxol-5-yl-4-pyridin-2-yl-1H-imidazol-2-yl)benzamide] results in decreased expression of ARNT2 mRNA (PMID 27188386)
- [NOG protein co-treated with Valproic Acid co-treated with the compound co-treated with 4-(5-benzo(1,3)dioxol-5-yl-4-pyridin-2-yl-1H-imidazol-2-yl)benzamide] results in decreased expression of ARNT2 mRNA (PMID 27188386)
- [NOG protein co-treated with Vorinostat co-treated with the compound co-treated with 4-(5-benzo(1,3)dioxol-5-yl-4-pyridin-2-yl-1H-imidazol-2-yl)benzamide] results in decreased expression of ARNT2 mRNA (PMID 27188386)
- [NOG protein co-treated with trichostatin A co-treated with the compound co-treated with 4-(5-benzo(1,3)dioxol-5-yl-4-pyridin-2-yl-1H-imidazol-2-yl)benzamide] results in increased expression of ARPC1B mRNA (PMID 27188386)
- [NOG protein co-treated with Valproic Acid co-treated with the compound co-treated with 4-(5-benzo(1,3)dioxol-5-yl-4-pyridin-2-yl-1H-imidazol-2-yl)benzamide] results in increased expression of ARPC1B mRNA (PMID 27188386)
- [NOG protein co-treated with belinostat co-treated with the compound co-treated with 4-(5-benzo(1,3)dioxol-5-yl-4-pyridin-2-yl-1H-imidazol-2-yl)benzamide] results in increased expression of ARRB1 mRNA (PMID 27188386)
- [NOG protein co-treated with entinostat co-treated with the compound co-treated with 4-(5-benzo(1,3)dioxol-5-yl-4-pyridin-2-yl-1H-imidazol-2-yl)benzamide] results in increased expression of ARRB1 mRNA (PMID 27188386)
- [NOG protein co-treated with mercuric bromide co-treated with the compound co-treated with 4-(5-benzo(1,3)dioxol-5-yl-4-pyridin-2-yl-1H-imidazol-2-yl)benzamide] results in increased expression of ARRB1 mRNA (PMID 27188386)
- [NOG protein co-treated with Panobinostat co-treated with the compound co-treated with 4-(5-benzo(1,3)dioxol-5-yl-4-pyridin-2-yl-1H-imidazol-2-yl)benzamide] results in increased expression of ARRB1 mRNA (PMID 27188386)
- [NOG protein co-treated with Phenylmercuric Acetate co-treated with the compound co-treated with 4-(5-benzo(1,3)dioxol-5-yl-4-pyridin-2-yl-1H-imidazol-2-yl)benzamide] results in increased expression of ARRB1 mRNA (PMID 27188386)
- [NOG protein co-treated with trichostatin A co-treated with the compound co-treated with 4-(5-benzo(1,3)dioxol-5-yl-4-pyridin-2-yl-1H-imidazol-2-yl)benzamide] results in increased expression of ARRB1 mRNA (PMID 27188386)
- [NOG protein co-treated with Valproic Acid co-treated with the compound co-treated with 4-(5-benzo(1,3)dioxol-5-yl-4-pyridin-2-yl-1H-imidazol-2-yl)benzamide] results in increased expression of ARRB1 mRNA (PMID 27188386)
- [NOG protein co-treated with mercuric bromide co-treated with the compound co-treated with 4-(5-benzo(1,3)dioxol-5-yl-4-pyridin-2-yl-1H-imidazol-2-yl)benzamide] results in decreased expression of ARRDC2 mRNA (PMID 27188386)
- [NOG protein co-treated with Phenylmercuric Acetate co-treated with the compound co-treated with 4-(5-benzo(1,3)dioxol-5-yl-4-pyridin-2-yl-1H-imidazol-2-yl)benzamide] results in decreased expression of ARRDC2 mRNA (PMID 27188386)
- [NOG protein co-treated with entinostat co-treated with the compound co-treated with 4-(5-benzo(1,3)dioxol-5-yl-4-pyridin-2-yl-1H-imidazol-2-yl)benzamide] results in decreased expression of ARRDC4 mRNA (PMID 27188386)
- [NOG protein co-treated with Phenylmercuric Acetate co-treated with the compound co-treated with 4-(5-benzo(1,3)dioxol-5-yl-4-pyridin-2-yl-1H-imidazol-2-yl)benzamide] results in decreased expression of ARRDC4 mRNA (PMID 27188386)
- [NOG protein co-treated with entinostat co-treated with the compound co-treated with 4-(5-benzo(1,3)dioxol-5-yl-4-pyridin-2-yl-1H-imidazol-2-yl)benzamide] results in decreased expression of ARSD mRNA (PMID 27188386)
- [NOG protein co-treated with Vorinostat co-treated with the compound co-treated with 4-(5-benzo(1,3)dioxol-5-yl-4-pyridin-2-yl-1H-imidazol-2-yl)benzamide] results in increased expression of ARSD mRNA (PMID 27188386)
- [NOG protein co-treated with Phenylmercuric Acetate co-treated with the compound co-treated with 4-(5-benzo(1,3)dioxol-5-yl-4-pyridin-2-yl-1H-imidazol-2-yl)benzamide] results in decreased expression of ARSG mRNA (PMID 27188386)
- [NOG protein co-treated with Valproic Acid co-treated with the compound co-treated with 4-(5-benzo(1,3)dioxol-5-yl-4-pyridin-2-yl-1H-imidazol-2-yl)benzamide] results in decreased expression of ARSG mRNA (PMID 27188386)
- [NOG protein co-treated with Phenylmercuric Acetate co-treated with the compound co-treated with 4-(5-benzo(1,3)dioxol-5-yl-4-pyridin-2-yl-1H-imidazol-2-yl)benzamide] results in decreased expression of ART5 mRNA (PMID 27188386)
- [NOG protein co-treated with entinostat co-treated with the compound co-treated with 4-(5-benzo(1,3)dioxol-5-yl-4-pyridin-2-yl-1H-imidazol-2-yl)benzamide] results in decreased expression of ARX mRNA (PMID 27188386)
- [NOG protein co-treated with mercuric bromide co-treated with the compound co-treated with 4-(5-benzo(1,3)dioxol-5-yl-4-pyridin-2-yl-1H-imidazol-2-yl)benzamide] results in decreased expression of ARX mRNA (PMID 27188386)
- [NOG protein co-treated with Panobinostat co-treated with the compound co-treated with 4-(5-benzo(1,3)dioxol-5-yl-4-pyridin-2-yl-1H-imidazol-2-yl)benzamide] results in decreased expression of ARX mRNA (PMID 27188386)
- [NOG protein co-treated with p-Chloromercuribenzoic Acid co-treated with the compound co-treated with 4-(5-benzo(1,3)dioxol-5-yl-4-pyridin-2-yl-1H-imidazol-2-yl)benzamide] results in decreased expression of ARX mRNA (PMID 27188386)
- [NOG protein co-treated with Phenylmercuric Acetate co-treated with the compound co-treated with 4-(5-benzo(1,3)dioxol-5-yl-4-pyridin-2-yl-1H-imidazol-2-yl)benzamide] results in decreased expression of ARX mRNA (PMID 27188386)
- [NOG protein co-treated with trichostatin A co-treated with the compound co-treated with 4-(5-benzo(1,3)dioxol-5-yl-4-pyridin-2-yl-1H-imidazol-2-yl)benzamide] results in decreased expression of ARX mRNA (PMID 27188386)
- [NOG protein co-treated with Valproic Acid co-treated with the compound co-treated with 4-(5-benzo(1,3)dioxol-5-yl-4-pyridin-2-yl-1H-imidazol-2-yl)benzamide] results in decreased expression of ARX mRNA (PMID 27188386)
- [NOG protein co-treated with Phenylmercuric Acetate co-treated with the compound co-treated with 4-(5-benzo(1,3)dioxol-5-yl-4-pyridin-2-yl-1H-imidazol-2-yl)benzamide] results in decreased expression of AS3MT mRNA (PMID 27188386)
- [NOG protein co-treated with Valproic Acid co-treated with the compound co-treated with 4-(5-benzo(1,3)dioxol-5-yl-4-pyridin-2-yl-1H-imidazol-2-yl)benzamide] results in decreased expression of AS3MT mRNA (PMID 27188386)
- [NOG protein co-treated with Phenylmercuric Acetate co-treated with the compound co-treated with 4-(5-benzo(1,3)dioxol-5-yl-4-pyridin-2-yl-1H-imidazol-2-yl)benzamide] results in increased expression of ASAH1 mRNA (PMID 27188386)
- [NOG protein co-treated with Valproic Acid co-treated with the compound co-treated with 4-(5-benzo(1,3)dioxol-5-yl-4-pyridin-2-yl-1H-imidazol-2-yl)benzamide] results in decreased expression of ASAH2B mRNA (PMID 27188386)
- [NOG protein co-treated with trichostatin A co-treated with the compound co-treated with 4-(5-benzo(1,3)dioxol-5-yl-4-pyridin-2-yl-1H-imidazol-2-yl)benzamide] results in increased expression of ASAP1 mRNA (PMID 27188386)
- [NOG protein co-treated with Vorinostat co-treated with the compound co-treated with 4-(5-benzo(1,3)dioxol-5-yl-4-pyridin-2-yl-1H-imidazol-2-yl)benzamide] results in increased expression of ASAP1 mRNA (PMID 27188386)
- [NOG protein co-treated with trichostatin A co-treated with the compound co-treated with 4-(5-benzo(1,3)dioxol-5-yl-4-pyridin-2-yl-1H-imidazol-2-yl)benzamide] results in increased expression of ASAP1-IT1 mRNA (PMID 27188386)
- [NOG protein co-treated with Vorinostat co-treated with the compound co-treated with 4-(5-benzo(1,3)dioxol-5-yl-4-pyridin-2-yl-1H-imidazol-2-yl)benzamide] results in increased expression of ASAP1-IT1 mRNA (PMID 27188386)
- [NOG protein co-treated with Valproic Acid co-treated with the compound co-treated with 4-(5-benzo(1,3)dioxol-5-yl-4-pyridin-2-yl-1H-imidazol-2-yl)benzamide] results in increased expression of ASAP1-IT2 mRNA (PMID 27188386)
- [NOG protein co-treated with entinostat co-treated with the compound co-treated with 4-(5-benzo(1,3)dioxol-5-yl-4-pyridin-2-yl-1H-imidazol-2-yl)benzamide] results in increased expression of ASAP3 mRNA (PMID 27188386)
- [NOG protein co-treated with Valproic Acid co-treated with the compound co-treated with 4-(5-benzo(1,3)dioxol-5-yl-4-pyridin-2-yl-1H-imidazol-2-yl)benzamide] results in increased expression of ASAP3 mRNA (PMID 27188386)
- [NOG protein co-treated with trichostatin A co-treated with the compound co-treated with 4-(5-benzo(1,3)dioxol-5-yl-4-pyridin-2-yl-1H-imidazol-2-yl)benzamide] results in decreased expression of ASB1 mRNA (PMID 27188386)
- [NOG protein co-treated with Valproic Acid co-treated with the compound co-treated with 4-(5-benzo(1,3)dioxol-5-yl-4-pyridin-2-yl-1H-imidazol-2-yl)benzamide] results in decreased expression of ASB1 mRNA (PMID 27188386)
- [NOG protein co-treated with Valproic Acid co-treated with the compound co-treated with 4-(5-benzo(1,3)dioxol-5-yl-4-pyridin-2-yl-1H-imidazol-2-yl)benzamide] results in increased expression of ASB8 mRNA (PMID 27188386)
- [NOG protein co-treated with Panobinostat co-treated with the compound co-treated with 4-(5-benzo(1,3)dioxol-5-yl-4-pyridin-2-yl-1H-imidazol-2-yl)benzamide] results in increased expression of ASB9 mRNA (PMID 27188386)
- [NOG protein co-treated with Phenylmercuric Acetate co-treated with the compound co-treated with 4-(5-benzo(1,3)dioxol-5-yl-4-pyridin-2-yl-1H-imidazol-2-yl)benzamide] results in increased expression of ASB9 mRNA (PMID 27188386)
- [NOG protein co-treated with Valproic Acid co-treated with the compound co-treated with 4-(5-benzo(1,3)dioxol-5-yl-4-pyridin-2-yl-1H-imidazol-2-yl)benzamide] results in increased expression of ASB9 mRNA (PMID 27188386)
- [NOG protein co-treated with Vorinostat co-treated with the compound co-treated with 4-(5-benzo(1,3)dioxol-5-yl-4-pyridin-2-yl-1H-imidazol-2-yl)benzamide] results in increased expression of ASB9 mRNA (PMID 27188386)
- [NOG protein co-treated with mercuric bromide co-treated with the compound co-treated with 4-(5-benzo(1,3)dioxol-5-yl-4-pyridin-2-yl-1H-imidazol-2-yl)benzamide] results in increased expression of ASCC3 mRNA (PMID 27188386)
- [NOG protein co-treated with Phenylmercuric Acetate co-treated with the compound co-treated with 4-(5-benzo(1,3)dioxol-5-yl-4-pyridin-2-yl-1H-imidazol-2-yl)benzamide] results in increased expression of ASCC3 mRNA (PMID 27188386)
- [NOG protein co-treated with Panobinostat co-treated with the compound co-treated with 4-(5-benzo(1,3)dioxol-5-yl-4-pyridin-2-yl-1H-imidazol-2-yl)benzamide] results in increased expression of ASCL1 mRNA (PMID 27188386)
- [NOG protein co-treated with Phenylmercuric Acetate co-treated with the compound co-treated with 4-(5-benzo(1,3)dioxol-5-yl-4-pyridin-2-yl-1H-imidazol-2-yl)benzamide] results in increased expression of ASCL1 mRNA (PMID 27188386)
- [NOG protein co-treated with trichostatin A co-treated with the compound co-treated with 4-(5-benzo(1,3)dioxol-5-yl-4-pyridin-2-yl-1H-imidazol-2-yl)benzamide] results in increased expression of ASCL1 mRNA (PMID 27188386)
- [NOG protein co-treated with Valproic Acid co-treated with the compound co-treated with 4-(5-benzo(1,3)dioxol-5-yl-4-pyridin-2-yl-1H-imidazol-2-yl)benzamide] results in increased expression of ASCL1 mRNA (PMID 27188386)
- [NOG protein co-treated with Vorinostat co-treated with the compound co-treated with 4-(5-benzo(1,3)dioxol-5-yl-4-pyridin-2-yl-1H-imidazol-2-yl)benzamide] results in increased expression of ASCL1 mRNA (PMID 27188386)
- [NOG protein co-treated with mercuric bromide co-treated with the compound co-treated with 4-(5-benzo(1,3)dioxol-5-yl-4-pyridin-2-yl-1H-imidazol-2-yl)benzamide] results in increased expression of ASF1A mRNA (PMID 27188386)
- [NOG protein co-treated with p-Chloromercuribenzoic Acid co-treated with the compound co-treated with 4-(5-benzo(1,3)dioxol-5-yl-4-pyridin-2-yl-1H-imidazol-2-yl)benzamide] results in increased expression of ASF1A mRNA (PMID 27188386)
- [NOG protein co-treated with Phenylmercuric Acetate co-treated with the compound co-treated with 4-(5-benzo(1,3)dioxol-5-yl-4-pyridin-2-yl-1H-imidazol-2-yl)benzamide] results in increased expression of ASF1A mRNA (PMID 27188386)
- [NOG protein co-treated with Phenylmercuric Acetate co-treated with the compound co-treated with 4-(5-benzo(1,3)dioxol-5-yl-4-pyridin-2-yl-1H-imidazol-2-yl)benzamide] results in decreased expression of ASH1L mRNA (PMID 27188386)
- [NOG protein co-treated with Valproic Acid co-treated with the compound co-treated with 4-(5-benzo(1,3)dioxol-5-yl-4-pyridin-2-yl-1H-imidazol-2-yl)benzamide] results in decreased expression of ASH1L-AS1 mRNA (PMID 27188386)
- [NOG protein co-treated with entinostat co-treated with the compound co-treated with 4-(5-benzo(1,3)dioxol-5-yl-4-pyridin-2-yl-1H-imidazol-2-yl)benzamide] results in decreased expression of ASIC1 mRNA (PMID 27188386)
- [NOG protein co-treated with mercuric bromide co-treated with the compound co-treated with 4-(5-benzo(1,3)dioxol-5-yl-4-pyridin-2-yl-1H-imidazol-2-yl)benzamide] results in decreased expression of ASIC1 mRNA (PMID 27188386)
- [NOG protein co-treated with Panobinostat co-treated with the compound co-treated with 4-(5-benzo(1,3)dioxol-5-yl-4-pyridin-2-yl-1H-imidazol-2-yl)benzamide] results in decreased expression of ASIC1 mRNA (PMID 27188386)
- [NOG protein co-treated with p-Chloromercuribenzoic Acid co-treated with the compound co-treated with 4-(5-benzo(1,3)dioxol-5-yl-4-pyridin-2-yl-1H-imidazol-2-yl)benzamide] results in decreased expression of ASIC1 mRNA (PMID 27188386)
- [NOG protein co-treated with Phenylmercuric Acetate co-treated with the compound co-treated with 4-(5-benzo(1,3)dioxol-5-yl-4-pyridin-2-yl-1H-imidazol-2-yl)benzamide] results in decreased expression of ASIC1 mRNA (PMID 27188386)
- [NOG protein co-treated with Phenylmercuric Acetate co-treated with the compound co-treated with 4-(5-benzo(1,3)dioxol-5-yl-4-pyridin-2-yl-1H-imidazol-2-yl)benzamide] results in decreased expression of ASIC2 mRNA (PMID 27188386)
- [NOG protein co-treated with Valproic Acid co-treated with the compound co-treated with 4-(5-benzo(1,3)dioxol-5-yl-4-pyridin-2-yl-1H-imidazol-2-yl)benzamide] results in increased expression of ASL mRNA (PMID 27188386)
- [NOG protein co-treated with Phenylmercuric Acetate co-treated with the compound co-treated with 4-(5-benzo(1,3)dioxol-5-yl-4-pyridin-2-yl-1H-imidazol-2-yl)benzamide] results in decreased expression of ASMTL mRNA (PMID 27188386)
- [NOG protein co-treated with entinostat co-treated with the compound co-treated with 4-(5-benzo(1,3)dioxol-5-yl-4-pyridin-2-yl-1H-imidazol-2-yl)benzamide] results in increased expression of ASNS mRNA (PMID 27188386)
- [NOG protein co-treated with mercuric bromide co-treated with the compound co-treated with 4-(5-benzo(1,3)dioxol-5-yl-4-pyridin-2-yl-1H-imidazol-2-yl)benzamide] results in increased expression of ASNS mRNA (PMID 27188386)
- [NOG protein co-treated with methylmercuric chloride co-treated with the compound co-treated with 4-(5-benzo(1,3)dioxol-5-yl-4-pyridin-2-yl-1H-imidazol-2-yl)benzamide] results in increased expression of ASNS mRNA (PMID 27188386)
- [NOG protein co-treated with Panobinostat co-treated with the compound co-treated with 4-(5-benzo(1,3)dioxol-5-yl-4-pyridin-2-yl-1H-imidazol-2-yl)benzamide] results in increased expression of ASNS mRNA (PMID 27188386)
- [NOG protein co-treated with p-Chloromercuribenzoic Acid co-treated with the compound co-treated with 4-(5-benzo(1,3)dioxol-5-yl-4-pyridin-2-yl-1H-imidazol-2-yl)benzamide] results in increased expression of ASNS mRNA (PMID 27188386)
- [NOG protein co-treated with Phenylmercuric Acetate co-treated with the compound co-treated with 4-(5-benzo(1,3)dioxol-5-yl-4-pyridin-2-yl-1H-imidazol-2-yl)benzamide] results in increased expression of ASNS mRNA (PMID 27188386)
- [NOG protein co-treated with trichostatin A co-treated with the compound co-treated with 4-(5-benzo(1,3)dioxol-5-yl-4-pyridin-2-yl-1H-imidazol-2-yl)benzamide] results in increased expression of ASNS mRNA (PMID 27188386)
- [NOG protein co-treated with Phenylmercuric Acetate co-treated with the compound co-treated with 4-(5-benzo(1,3)dioxol-5-yl-4-pyridin-2-yl-1H-imidazol-2-yl)benzamide] results in decreased expression of ASPH mRNA (PMID 27188386)
- [NOG protein co-treated with mercuric bromide co-treated with the compound co-treated with 4-(5-benzo(1,3)dioxol-5-yl-4-pyridin-2-yl-1H-imidazol-2-yl)benzamide] results in decreased expression of ASPHD1 mRNA (PMID 27188386)
- [NOG protein co-treated with p-Chloromercuribenzoic Acid co-treated with the compound co-treated with 4-(5-benzo(1,3)dioxol-5-yl-4-pyridin-2-yl-1H-imidazol-2-yl)benzamide] results in decreased expression of ASPHD1 mRNA (PMID 27188386)
- [NOG protein co-treated with Phenylmercuric Acetate co-treated with the compound co-treated with 4-(5-benzo(1,3)dioxol-5-yl-4-pyridin-2-yl-1H-imidazol-2-yl)benzamide] results in decreased expression of ASPHD1 mRNA (PMID 27188386)
- [NOG protein co-treated with Valproic Acid co-treated with the compound co-treated with 4-(5-benzo(1,3)dioxol-5-yl-4-pyridin-2-yl-1H-imidazol-2-yl)benzamide] results in increased expression of ASPHD1 mRNA (PMID 27188386)
- [NOG protein co-treated with Phenylmercuric Acetate co-treated with the compound co-treated with 4-(5-benzo(1,3)dioxol-5-yl-4-pyridin-2-yl-1H-imidazol-2-yl)benzamide] results in decreased expression of ASPHD2 mRNA (PMID 27188386)
- [NOG protein co-treated with trichostatin A co-treated with the compound co-treated with 4-(5-benzo(1,3)dioxol-5-yl-4-pyridin-2-yl-1H-imidazol-2-yl)benzamide] results in decreased expression of ASPHD2 mRNA (PMID 27188386)
- [NOG protein co-treated with trichostatin A co-treated with the compound co-treated with 4-(5-benzo(1,3)dioxol-5-yl-4-pyridin-2-yl-1H-imidazol-2-yl)benzamide] results in decreased expression of ASPM mRNA (PMID 27188386)
- [NOG protein co-treated with entinostat co-treated with the compound co-treated with 4-(5-benzo(1,3)dioxol-5-yl-4-pyridin-2-yl-1H-imidazol-2-yl)benzamide] results in increased expression of ASS1 mRNA (PMID 27188386)
- [NOG protein co-treated with methylmercuric chloride co-treated with the compound co-treated with 4-(5-benzo(1,3)dioxol-5-yl-4-pyridin-2-yl-1H-imidazol-2-yl)benzamide] results in increased expression of ASS1 mRNA (PMID 27188386)
- [NOG protein co-treated with Panobinostat co-treated with the compound co-treated with 4-(5-benzo(1,3)dioxol-5-yl-4-pyridin-2-yl-1H-imidazol-2-yl)benzamide] results in increased expression of ASS1 mRNA (PMID 27188386)
- [NOG protein co-treated with trichostatin A co-treated with the compound co-treated with 4-(5-benzo(1,3)dioxol-5-yl-4-pyridin-2-yl-1H-imidazol-2-yl)benzamide] results in increased expression of ASS1 mRNA (PMID 27188386)
- [NOG protein co-treated with Vorinostat co-treated with the compound co-treated with 4-(5-benzo(1,3)dioxol-5-yl-4-pyridin-2-yl-1H-imidazol-2-yl)benzamide] results in increased expression of ASS1 mRNA (PMID 27188386)
- [NOG protein co-treated with entinostat co-treated with the compound co-treated with 4-(5-benzo(1,3)dioxol-5-yl-4-pyridin-2-yl-1H-imidazol-2-yl)benzamide] results in decreased expression of ASTN1 mRNA (PMID 27188386)
- [NOG protein co-treated with mercuric bromide co-treated with the compound co-treated with 4-(5-benzo(1,3)dioxol-5-yl-4-pyridin-2-yl-1H-imidazol-2-yl)benzamide] results in decreased expression of ASTN1 mRNA (PMID 27188386)
- [NOG protein co-treated with Panobinostat co-treated with the compound co-treated with 4-(5-benzo(1,3)dioxol-5-yl-4-pyridin-2-yl-1H-imidazol-2-yl)benzamide] results in decreased expression of ASTN1 mRNA (PMID 27188386)
- [NOG protein co-treated with Phenylmercuric Acetate co-treated with the compound co-treated with 4-(5-benzo(1,3)dioxol-5-yl-4-pyridin-2-yl-1H-imidazol-2-yl)benzamide] results in decreased expression of ASTN1 mRNA (PMID 27188386)
- [NOG protein co-treated with trichostatin A co-treated with the compound co-treated with 4-(5-benzo(1,3)dioxol-5-yl-4-pyridin-2-yl-1H-imidazol-2-yl)benzamide] results in decreased expression of ASTN1 mRNA (PMID 27188386)
- [NOG protein co-treated with Valproic Acid co-treated with the compound co-treated with 4-(5-benzo(1,3)dioxol-5-yl-4-pyridin-2-yl-1H-imidazol-2-yl)benzamide] results in decreased expression of ASTN1 mRNA (PMID 27188386)
- [NOG protein co-treated with Panobinostat co-treated with the compound co-treated with 4-(5-benzo(1,3)dioxol-5-yl-4-pyridin-2-yl-1H-imidazol-2-yl)benzamide] results in increased expression of ASTN2 mRNA (PMID 27188386)
- [NOG protein co-treated with Valproic Acid co-treated with the compound co-treated with 4-(5-benzo(1,3)dioxol-5-yl-4-pyridin-2-yl-1H-imidazol-2-yl)benzamide] results in increased expression of ASTN2 mRNA (PMID 27188386)
- [NOG protein co-treated with methylmercuric chloride co-treated with the compound co-treated with 4-(5-benzo(1,3)dioxol-5-yl-4-pyridin-2-yl-1H-imidazol-2-yl)benzamide] results in increased expression of ASXL1 mRNA (PMID 27188386)
- [NOG protein co-treated with Valproic Acid co-treated with the compound co-treated with 4-(5-benzo(1,3)dioxol-5-yl-4-pyridin-2-yl-1H-imidazol-2-yl)benzamide] results in increased expression of ASXL2 mRNA (PMID 27188386)
- [NOG protein co-treated with entinostat co-treated with the compound co-treated with 4-(5-benzo(1,3)dioxol-5-yl-4-pyridin-2-yl-1H-imidazol-2-yl)benzamide] results in decreased expression of ASXL3 mRNA (PMID 27188386)
- [NOG protein co-treated with Phenylmercuric Acetate co-treated with the compound co-treated with 4-(5-benzo(1,3)dioxol-5-yl-4-pyridin-2-yl-1H-imidazol-2-yl)benzamide] results in increased expression of ASXL3 mRNA (PMID 27188386)
- [NOG protein co-treated with trichostatin A co-treated with the compound co-treated with 4-(5-benzo(1,3)dioxol-5-yl-4-pyridin-2-yl-1H-imidazol-2-yl)benzamide] results in increased expression of ASXL3 mRNA (PMID 27188386)
- [NOG protein co-treated with Valproic Acid co-treated with the compound co-treated with 4-(5-benzo(1,3)dioxol-5-yl-4-pyridin-2-yl-1H-imidazol-2-yl)benzamide] results in increased expression of ASXL3 mRNA (PMID 27188386)
- [NOG protein co-treated with trichostatin A co-treated with the compound co-treated with 4-(5-benzo(1,3)dioxol-5-yl-4-pyridin-2-yl-1H-imidazol-2-yl)benzamide] results in decreased expression of ATAD2 mRNA (PMID 27188386)
- [NOG protein co-treated with trichostatin A co-treated with the compound co-treated with 4-(5-benzo(1,3)dioxol-5-yl-4-pyridin-2-yl-1H-imidazol-2-yl)benzamide] results in decreased expression of ATAD5 mRNA (PMID 27188386)
- [NOG protein co-treated with Valproic Acid co-treated with the compound co-treated with 4-(5-benzo(1,3)dioxol-5-yl-4-pyridin-2-yl-1H-imidazol-2-yl)benzamide] results in decreased expression of ATAD5 mRNA (PMID 27188386)
- [NOG protein co-treated with Valproic Acid co-treated with the compound co-treated with 4-(5-benzo(1,3)dioxol-5-yl-4-pyridin-2-yl-1H-imidazol-2-yl)benzamide] results in decreased expression of ATAT1 mRNA (PMID 27188386)
- [NOG protein co-treated with Phenylmercuric Acetate co-treated with the compound co-treated with 4-(5-benzo(1,3)dioxol-5-yl-4-pyridin-2-yl-1H-imidazol-2-yl)benzamide] results in decreased expression of ATCAY mRNA (PMID 27188386)
- [NOG protein co-treated with trichostatin A co-treated with the compound co-treated with 4-(5-benzo(1,3)dioxol-5-yl-4-pyridin-2-yl-1H-imidazol-2-yl)benzamide] results in decreased expression of ATF1 mRNA (PMID 27188386)
- [NOG protein co-treated with trichostatin A co-treated with the compound co-treated with 4-(5-benzo(1,3)dioxol-5-yl-4-pyridin-2-yl-1H-imidazol-2-yl)benzamide] results in decreased expression of ATF2 mRNA (PMID 27188386)
- the compound inhibits the reaction [Berberine promotes the reaction [Lipopolysaccharides results in increased expression of ATF3 mRNA]] (PMID 40010574)
- the compound inhibits the reaction [Berberine promotes the reaction [Lipopolysaccharides results in increased expression of ATF3 protein]] (PMID 40010574)
- the compound inhibits the reaction [Berberine results in increased phosphorylation of ATF3 protein] (PMID 40010574)
- [NOG protein co-treated with mercuric bromide co-treated with the compound co-treated with 4-(5-benzo(1,3)dioxol-5-yl-4-pyridin-2-yl-1H-imidazol-2-yl)benzamide] results in increased expression of ATF3 mRNA (PMID 27188386)
- [NOG protein co-treated with p-Chloromercuribenzoic Acid co-treated with the compound co-treated with 4-(5-benzo(1,3)dioxol-5-yl-4-pyridin-2-yl-1H-imidazol-2-yl)benzamide] results in increased expression of ATF3 mRNA (PMID 27188386)
- [NOG protein co-treated with Phenylmercuric Acetate co-treated with the compound co-treated with 4-(5-benzo(1,3)dioxol-5-yl-4-pyridin-2-yl-1H-imidazol-2-yl)benzamide] results in increased expression of ATF3 mRNA (PMID 27188386)
- [NOG protein co-treated with trichostatin A co-treated with the compound co-treated with 4-(5-benzo(1,3)dioxol-5-yl-4-pyridin-2-yl-1H-imidazol-2-yl)benzamide] results in increased expression of ATF3 mRNA (PMID 27188386)
- the compound inhibits the reaction [pachymic acid results in increased expression of ATF4 protein] (PMID 35524978)
- [NOG protein co-treated with entinostat co-treated with the compound co-treated with 4-(5-benzo(1,3)dioxol-5-yl-4-pyridin-2-yl-1H-imidazol-2-yl)benzamide] results in increased expression of ATF5 mRNA (PMID 27188386)
- [NOG protein co-treated with p-Chloromercuribenzoic Acid co-treated with the compound co-treated with 4-(5-benzo(1,3)dioxol-5-yl-4-pyridin-2-yl-1H-imidazol-2-yl)benzamide] results in increased expression of ATF5 mRNA (PMID 27188386)
- [NOG protein co-treated with Phenylmercuric Acetate co-treated with the compound co-treated with 4-(5-benzo(1,3)dioxol-5-yl-4-pyridin-2-yl-1H-imidazol-2-yl)benzamide] results in increased expression of ATF5 mRNA (PMID 27188386)
- [NOG protein co-treated with methylmercuric chloride co-treated with the compound co-treated with 4-(5-benzo(1,3)dioxol-5-yl-4-pyridin-2-yl-1H-imidazol-2-yl)benzamide] results in decreased expression of ATF7IP mRNA (PMID 27188386)
- [NOG protein co-treated with trichostatin A co-treated with the compound co-treated with 4-(5-benzo(1,3)dioxol-5-yl-4-pyridin-2-yl-1H-imidazol-2-yl)benzamide] results in increased expression of ATF7IP mRNA (PMID 27188386)
- [NOG protein co-treated with p-Chloromercuribenzoic Acid co-treated with the compound co-treated with 4-(5-benzo(1,3)dioxol-5-yl-4-pyridin-2-yl-1H-imidazol-2-yl)benzamide] results in decreased expression of ATG10 mRNA (PMID 27188386)
- the compound inhibits the reaction [sodium arsenite results in increased phosphorylation of ATG16L1 protein] (PMID 38101599)

Compound: dorsomorphin (MeSH C516138)
